KDM3A (Homo sapiens): relations recorded in HumanCyc
The pairs below are inferred automatically from reactions and complexes. Any citations are for those, not for the pair itself.

KDM3A catalyses a step that follows the step catalysed by ABAT [PMID 16603237, 27337104]; CARM1 [PMID 16603237, 17218272, 27337104]; D2HGDH [PMID 15070399, 16603237, 27337104]; GOT1 [PMID 7460273, 16603237, 27337104, 27827456]; GOT1L1 [PMID 16603237, 27337104]; GPT [PMID 1931970, 16603237, 27337104]; GPT2 [PMID 11863375, 16603237, 27337104]; IDH1 [PMID 15173171, 16603237, 27337104]; IDH2 [PMID 11969, 16603237, 27337104]; L2HGDH [PMID 16603237, 27337104]; PRMT1 [PMID 9545638, 16603237, 27337104]; PRMT2 [PMID 16603237, 19405910, 27337104]; PRMT3 [PMID 16603237, 17439947, 27337104]; PRMT5 [PMID 11152681, 16603237, 27337104]; PRMT6 [PMID 11724789, 16603237, 27337104]; PRMT8 [PMID 16603237, 17925405, 27337104]; PRMT9 [PMID 16603237, 25737013, 27337104]; PSAT1 [PMID 12633500, 16603237, 27337104].
KDM3A catalyses a step that precedes the step catalysed by ART1 [PMID 16603237, 27337104]; ART3 [PMID 16603237, 27337104]; ART4 [PMID 16603237, 27337104]; ART5 [PMID 16603237, 27337104]; CARM1 [PMID 16603237, 17218272, 27337104]; KDM8 [PMID 16603237, 27337104]; PADI1 [PMID 12416996, 16603237, 27337104]; PADI2 [PMID 12392711, 16603237, 27337104]; PADI3 [PMID 11069618, 16603237, 27337104]; PADI4 [PMID 10488123, 16603237, 27337104]; PADI6 [PMID 12654293, 15087120, 16603237, 27337104]; PRMT1 [PMID 9545638, 16603237, 27337104]; PRMT2 [PMID 16603237, 19405910, 27337104]; PRMT3 [PMID 16603237, 17439947, 27337104]; PRMT5 [PMID 11152681, 16603237, 27337104]; PRMT6 [PMID 11724789, 16603237, 27337104]; PRMT7 [PMID 15044439, 16603237, 27337104]; PRMT8 [PMID 16603237, 17925405, 27337104]; PRMT9 [PMID 16603237, 25737013, 27337104]; SIRT6 [PMID 16603237, 27337104].
KDM3A controls consumption of 2-oxoglutarate(2-) [PMID 16603237, 16603238, 16732292, 16732293, 16738407, 19502796 and 12 more].
KDM3A controls production of formaldehyde [PMID 16603237, 16603238, 16732292, 16732293, 16738407, 19502796 and 12 more]; succinate(2-) [PMID 16603237, 16603238, 16732292, 16732293, 16738407, 19502796 and 12 more].